MNXR99806: Beta-N-acetylglucosaminylglycopeptide beta-1,4-galactosyltransferase, Golgi

Reaction: UDP (MNXM1102128) + Keratan sulfate I biosynthesis, precursor 27 (MNXM11964) = UDP-alpha-D-galactose (MNXM1104754) + Keratan sulfate I biosynthesis, precursor 26 (MNXM11963)
Not balanced or not checked.
Compounds:
- UDP (MNXM1102128; chebi:58223), C9H11N2O12P2, charge -3, SMILES O=C1C=CN([C@@H]2O[C@H](COP(=O)([O-])OP(=O)([O-])[O-])[C@@H](O)[C@H]2O)C(=O)N1
- Keratan sulfate I biosynthesis, precursor 27 (MNXM11964; biggM:ksi_pre27)
- UDP-alpha-D-galactose (MNXM1104754; chebi:66914), C15H22N2O17P2, charge -2, SMILES O=C1C=CN([C@@H]2O[C@H](COP(=O)([O-])OP(=O)([O-])O[C@H]3O[C@H](CO)[C@H](O)[C@H](O)[C@H]3O)[C@@H](O)[C@H]2O)C(=O)N1
- Keratan sulfate I biosynthesis, precursor 26 (MNXM11963; biggM:ksi_pre26)

The same reaction in each source database:
- BiGG G14T14g (Beta-N-acetylglucosaminylglycopeptide beta-1,4-galactosyltransferase, Golgi): H+ + Keratan sulfate I biosynthesis, precursor 27 + UDP C9H11N2O12P2 = UDPgalactose + Keratan sulfate I biosynthesis, precursor 26
